A compound

Properties
Formula: C59H90O7
Exact mass: 910.6687
Mol weight: 911.34

The compound described above: Thermocryptoxanthin-13
KEGG compound C15954

Cross-references
PubChem: 47205267
ChEBI: 80203
J-GLOBAL: J2.799.755D
